A drug

[Properties]
  Formula: C16H12O4
  Exact mass: 268.0736
  Mol weight: 268.2641

[Efficacy]
  Anti-inflammatory

[Class]
  Anti-inflammatory
  DG01504  Nonsteroidal anti-inflammatory drug (NSAID)
  DG01908  Anti-inflammatory drug, propionic acid derivatives

The drug described above: Furobufen (USAN/INN)
KEGG drug D04277

[Classification]
  Drug groups > Anti-inflammatory > DG01504  Nonsteroidal anti-inflammatory drug (NSAID) > DG01908  Anti-inflammatory drug, propionic acid derivatives

[Comment]
  Propionic acid derivative

[Cross-references]
  CAS: 38873-55-1
  PubChem: 47206211
  LigandBox: D04277
  NIKKAJI: J22.285B
